Reaction: ATP + Coenzyme A + Itaconate <-> ADP + Phosphate + Itaconyl-CoA (SABIO-RK)
Pathways: C5-branched dibasic acid metabolism; Metabolic pathways
KEGG Reaction: R02404